MAGOHB: pathway-derived functional interactions
Reactome functional interaction network. Organism: Homo sapiens.

- MAGOHB acts on [catalysis, same complex, shared input] C9ORF78, CACTIN, DDX41, DHX8, FAM32A, FAM50A, LENG1, NKAP, NXF1, NXF2, NXT1, PRKRIP1, PRPF18, SDE2, SLU7, STEEP1.
- MAGOHB acts on [catalysis, shared input] CWF19L2, GCFC2, TFIP11.
- MAGOHB acts on and is acted on by [catalysis, same complex, shared input] DHX15.
- MAGOHB is acted on by [activation, same complex, shared input] AAAS, NDC1, NUP107, NUP133, NUP153, NUP155, NUP160, NUP188, NUP205, NUP210, NUP214, NUP35, NUP37, NUP42, NUP43, NUP50, NUP54, NUP58, NUP62, NUP85, NUP88, NUP93, NUP98, POM121, POM121C, RAE1, RANBP2, SEC13, SEH1L, TPR.
- MAGOHB is acted on by [activation] GLE1.
- MAGOHB is acted on by [catalysis, same complex, shared input] ACIN1, ALYREF, AQR, BCAS2, BUD31, CCDC12, CDC40, CDC5L, CHERP, CLP1, CPSF6, CPSF7, CRNKL1, CTNNBL1, CWC15, CWC22, DDX39B, DDX46, DDX5, EFTUD2, EIF4A3, FUS, GTF2F1, GTF2F2, HNRNPA1, HNRNPA2B1, HNRNPA3, HNRNPC, HNRNPD, HNRNPF, HNRNPH1, HNRNPH2, HNRNPK, HNRNPL, HNRNPM, HNRNPR, HNRNPU, HSPA8, ISY1, MTREX, NCBP1, NCBP2, NUDT21, PCBP1, PCBP2, PCF11, PHF5A, PLRG1, PNN, POLR2A, POLR2B, POLR2C, POLR2D, POLR2E, POLR2F, POLR2G, POLR2H, POLR2I, POLR2J, POLR2K, POLR2L, PPIE, PPIL1, PPIL2, PPIL3, PQBP1, PRCC, PRPF19, PRPF8, PTBP1, PUF60, RBM10, RBM17, RBM22, RBMX, RNPS1, SAP18, SMNDC1, SNRNP200, SNRNP40, SNRPA1, SNRPB, SNRPB2, SNRPD1, SNRPD2, SNRPD3, SNRPE, SNRPF, SNRPG, SNRPN, SNW1, SRRM1, SRRM2, SRRT, SRSF1, SRSF10, SRSF11, SRSF12, SRSF2, SRSF3, SRSF4, SRSF5, SRSF6, SRSF7, SRSF8, SRSF9, TRA2B, U2SURP, WBP11, XAB2, YBX1, ZNF830.
- MAGOHB is acted on by [catalysis, shared input] BUD13, CWC27, DDX42, DHX16, GPKOW, MFAP1, RBMX2, RNF113A, SF3A1, SF3A2, SF3A3, SF3B1, SF3B2, SF3B3, SF3B4, SF3B5, SF3B6, SNIP1.
- MAGOHB is functionally linked, without direction, to [same complex, shared input] CASC3, CHTOP, CWC25, DDX39A, DHX35, DHX38, EIF4G1, ETF1, FAU, GPATCH1, GSPT1, GSPT2, NSRP1, PABPC1, POLDIP3, PPIG, PPIL4, PPP2CA, PPP2R1A, PPP2R2A, PPWD1, RPL10, RPL10A, RPL11, RPL12, RPL13, RPL13A, RPL14, RPL15, RPL17, RPL18, RPL18A, RPL19, RPL21, RPL22, RPL23, RPL23A, RPL24, RPL26, RPL27, RPL27A, RPL28, RPL29, RPL3, RPL30, RPL31, RPL32, RPL34, RPL35, RPL35A, RPL36, RPL36A, RPL37, RPL37A, RPL38, RPL39, RPL4, RPL41, RPL5, RPL6, RPL7, RPL7A, RPL8, RPL9, RPLP0, RPLP1, RPLP2, RPS10, RPS11, RPS12, RPS13, RPS14, RPS15, RPS15A, RPS16, RPS17, RPS18, RPS19, RPS2, RPS20, RPS21, RPS23, RPS24, RPS25, RPS26, RPS27, RPS27A, RPS28, RPS29, RPS3, RPS3A, RPS4X, RPS4Y1, RPS5, RPS6, RPS7, RPS8, RPS9, RPSA, SARNP, SMG1, SMG5, SMG6, SMG7, SMG8, SMG9, SYF2, THOC1, THOC2, THOC3, THOC5, THOC6, THOC7, UBA52, UPF1, UPF3B, WDR70, YJU2, ZC3H11A.
- MAGOHB is functionally linked, without direction, to [same complex] CPSF1, CPSF2, CPSF3, CPSF4, CSTF1, CSTF2, CSTF2T, CSTF3, FIP1L1, PABPN1, PAPOLA, RBM8A, SYMPK, U2AF1, U2AF1L4, U2AF2, UPF2, UPF3A, WDR33.
- MAGOHB is functionally linked, without direction, to [shared input] DCP1A, PNRC2.